MNXR177105: RXN-8186.c

Reaction: Phoenicoxanthin + Acceptor + H2O = a reduced two electron carrier + canthaxanthin + O2
Not balanced or not checked.
Compounds:
- Phoenicoxanthin (MNXM3530; chebi:80216), C40H52O3, charge 0, SMILES CC1=C(/C=C/C(C)=C/C=C/C(C)=C/C=C/C=C(C)/C=C/C=C(C)/C=C/C2=C(C)C(=O)[C@@H](O)CC2(C)C)C(C)(C)CCC1=O
- Acceptor (MNXM8975; keggC:C00028)
- H2O (WATER; mnx:WATER), H2O, charge 0, SMILES [H]O[H]
- a reduced two electron carrier (MNXM36; metacycM:Donor-H2), H4*, charge 0, SMILES [H][*]([H])([H])[H]
- canthaxanthin (MNXM3938; chebi:3362), C40H52O2, charge 0, SMILES CC1=C(/C=C/C(C)=C/C=C/C(C)=C/C=C/C=C(C)/C=C/C=C(C)/C=C/C2=C(C)C(=O)CCC2(C)C)C(C)(C)CCC1=O
- O2 (MNXM735438; chebi:15379), O2, charge 0, SMILES O=O
EC numbers: 1.14.99.-

The same reaction in each source database:
- ModelSEED rxn24671 (RXN-8186.c): O2 + Canthaxanthin + Donor-H2 = H2O + Adonirubin + Acceptor
- ModelSEED rxn28393 (RXN-8186.d): O2 + Canthaxanthin + Donor-H2 = H2O + Adonirubin + Acceptor
